electron-transferring-flavoprotein dehydrogenase
EC 1.5.5.1
Class: Oxidoreductases > Acting on the CH-NH group of donors > With a quinone or similar compound as acceptor
Systematic name: electron-transferring-flavoprotein:ubiquinone oxidoreductase
Also called: ETF-QO; ETF:ubiquinone oxidoreductase; electron transfer flavoprotein dehydrogenase; electron transfer flavoprotein Q oxidoreductase; electron transfer flavoprotein-ubiquinone oxidoreductase; electron transfer flavoprotein reductase

Reaction
- reduced electron-transferring flavoprotein + ubiquinone = electron-transferring flavoprotein + ubiquinol

Reactions in KEGG
- Reduced electron-transferring flavoprotein + Ubiquinone <=> Electron-transferring flavoprotein + Ubiquinol (R04433)

Substrates
- reduced electron-transferring flavoprotein; ubiquinone

Products
- electron-transferring flavoprotein; ubiquinol

Comment
- An iron-sulfur flavoprotein, forming part of the mitochondrial electron-transfer system.

Orthologs
- electron-transferring-flavoprotein dehydrogenase (ETFDH, K00311): human ETFDH; budding yeast CIR2; Arabidopsis ETFQO

History
- EC 1.5.5.1 created 1986

References
- Beckmann JD and Frerman FE. Electron-transfer flavoprotein-ubiquinone oxidoreductase from pig liver: purification and molecular, redox, and catalytic properties. Biochemistry 24:3913-21 (1985) PMID:4052375
- Ruzicka FJ and Beinert H. A new iron-sulfur flavoprotein of the respiratory chain. A component of the fatty acid beta oxidation pathway. J Biol Chem 252:8440-5 (1977) PMID:925004
